Relations of Homo sapiens HSPB1 in Comparative Toxicogenomics Database, through Pathway Commons
Pathway Commons computed the links between genes from records about chemicals. Many just mean that two genes share a chemical or a treatment in the cited papers.

HSPB1 changes the state of PARP1 [PMID 23091618].
HSPB1 has its expression controlled by AHR; ESR1 [PMID 11174852]; HMGB1 [PMID 30742880]; RGS2 [PMID 34170685]; TGFB1 [PMID 20864298].
HSPB1 has its state changed by ADIPOQ [PMID 11174852, 19081562, 19698761]; AGL [PMID 24700805, 24802182]; AHR [PMID 8738555, 24802182]; AKR1C3 [PMID 11174852, 19010312, 19698761, 20036328]; AQP7 [PMID 11972053, 32406909]; AQP9 [PMID 11972053, 19341753, 32406909]; AS3MT [PMID 28537708, 32406909]; BMP15 [PMID 11174852, 19698761, 22366471]; BMP2 [PMID 11174852, 19698761, 23313114]; CGA [PMID 11174852, 19501113, 19698761, 20378682, 22451503]; CGB3 [PMID 8263139, 11174852, 18191855, 19368227, 19698761, 20130263 and 3 more]; CGB5 [PMID 8263139, 11174852, 18191855, 19368227, 19698761, 20130263 and 3 more]; CGB8 [PMID 8263139, 11174852, 18191855, 19368227, 19698761, 20130263 and 3 more]; COMT [PMID 11174852, 15288375, 19698761]; CTSL [PMID 23968587, 32406909]; CYP19A1 [PMID 9435150, 11174852, 16024248, 16030167, 16054388, 16569475 and 5 more]; CYP1A1 [PMID 11174852, 19698761, 31374317]; CYP1A2 [PMID 20093988, 33253783]; CYP2C19 [PMID 9714305, 11174852, 19698761]; DEK [PMID 24802182, 28558019]; ESR1 [PMID 11174852, 16061840, 19698761, 24802182, 31520823]; ESRRA [PMID 11174852, 19698761, 20351196]; FAM66C [PMID 24802182, 34418280]; FGF21 [PMID 15902306, 24802182]; FGF8 [PMID 11174852, 19698761].
HSPB1 has its state changed by FGF9 [PMID 11174852, 19698761, 22798350]; FLOT1 [PMID 22669515, 25895662]; FLOT2 [PMID 22669515, 25895662]; FSHB [PMID 8263139, 11174852, 17028438, 18535249, 19081562, 19501113 and 13 more]; G3BP1 [PMID 24802182, 35945655]; GDF9 [PMID 11174852, 19698761, 22366471]; GLO1 [PMID 20093988]; GSTO1 [PMID 16930657, 32406909]; HNF1B [PMID 24802182, 32623698]; HSD17B1 [PMID 11174852, 16054388, 18855374, 19698761]; HSD17B12 [PMID 11174852, 16166196, 17280614, 17641292, 19698761]; HSD17B2 [PMID 11174852, 16054388, 19698761]; HSD17B4 [PMID 11174852, 16054388, 19698761]; HSD17B7 [PMID 11174852, 16054388, 19698761]; IGF1 [PMID 11174852, 17656051, 19081562, 19698761, 21239528, 21315524 and 5 more]; IGF2 [PMID 11174852, 19698761, 24055520]; IL1B; INS [PMID 3511099, 7956951, 8725009, 8895337, 9589670, 11162573 and 20 more]; KCND2 [PMID 24802182, 34418280]; LHB [PMID 8263139, 11174852, 19394185, 19698761, 23433069]; LPL [PMID 20628023, 24802182]; MIR23B [PMID 24802182, 34418280]; NAMPT [PMID 11174852, 19698761, 23315983]; NAT2 [PMID 24802182]; NR0B2 [PMID 22062806, 24802182].
HSPB1 has its state changed by NR1I2 [PMID 24204015, 24802182, 26616219]; NUPR1 [PMID 16822955, 24802182]; PKM [PMID 22574221, 24802182]; PNP [PMID 12928150, 19248796, 32406909]; PON2 [PMID 16185677, 24802182]; PPARA [PMID 20404010, 24802182]; PPARG [PMID 24802182, 32623698]; PRL [PMID 2943108, 11174852, 12650681, 19698761]; RBP4 [PMID 24802182, 31228551]; RETN [PMID 14671216, 24802182]; RNASEL [PMID 24651439, 24802182]; SGK2 [PMID 24204015, 24802182]; SLC2A1 [PMID 21265952, 23615963, 24802182]; SLC5A1 [PMID 23927891, 24802182]; SLCO1B1 [PMID 16479312, 32406909]; SULT1E1 [PMID 11174852, 19698761]; TGFB1 [PMID 11174852, 18635743, 19698761]; TNF [PMID 7956951, 11174852, 16030167, 19698761, 20943792, 24802182]; YWHAZ [PMID 24802182, 35945655].
HSPB1 is affected by 1-Hydroxypyrene [PMID 31228248]; 1-chloro-2,4-dinitrobenzene; 15-deoxy-delta(12,14)-prostaglandin J2 [PMID 16299251]; 17beta-estradiol [PMID 11174852, 11179685, 19698761, 32668270, 36460128]; 17beta-hydroxy-17-methylestra-4,9,11-trien-3-one [PMID 17152098]; 2,3,7,8-tetrachlorodibenzodioxine [PMID 11174852, 11179685]; 2,3-dimethoxynaphthalene-1,4-dione [PMID 37788135]; 2-(2-amino-3-methoxyphenyl)chromen-4-one [PMID 10903806]; 2-amino-14,16-dimethyloctadecan-3-ol [PMID 32044396]; 2-methylcholine [PMID 21179406]; 3,3'-Thiobispropanoic acid [PMID 20332019, 21469165]; 3,3'-diindolylmethane [PMID 11179685]; 3-Hydroxybenzo[a]pyrene [PMID 31228248]; 4-hydroxyphenyl retinamide; 5-aza-2'-deoxycytidine [PMID 17330099]; Arsenic Trioxide [PMID 15070760, 15761015, 18081892, 19364129, 19417148, 25258189 and 2 more]; Aurin [PMID 25477506]; Copper [PMID 24690739, 30911355]; Delta(9)-tetrahydrocannabinol [PMID 29691375]; Dienochlor [PMID 16884889]; FR900359 [PMID 37730182]; Glucose [PMID 24802182, 25373458]; Gold [PMID 28433809]; ICI-164384 [PMID 11174852]; L-ascorbic acid [PMID 17639512].
HSPB1 is affected by LY294002 [PMID 25373458]; N-benzyloxycarbonyl-L-leucyl-L-leucyl-L-leucinal [PMID 23091618]; N-methyl-4-phenylpyridinium [PMID 24810058]; Osajin [PMID 20706672]; Pomiferin [PMID 20706672]; Resveratrol [PMID 19228061, 20706672, 20878097, 22349766, 23557933, 23724044 and 2 more]; Rosavin [PMID 20706672]; Rosiglitazone [PMID 19556978]; SB 203580 [PMID 10903806, 19100307, 20864298]; Selenium [PMID 19244175]; Silver [PMID 26014281, 28959546]; T-2 toxin [PMID 34581912]; U0126 [PMID 25373458]; Vitamin E [PMID 19244175]; Zinc deficiency [PMID 18593933]; acrylamide [PMID 32763439]; afimoxifene [PMID 11174852]; all-trans-retinoic acid [PMID 21934132, 33167477]; antimycin A [PMID 33512557]; aristolochic acid A [PMID 33212167]; arsenite(3-) [PMID 32406909]; atrazine [PMID 25275270]; azetidinecarboxylic acid [PMID 8113214]; azoxystrobin [PMID 33512557]; benzo[a]pyrene [PMID 15894712, 18495319, 21569818, 22228805, 22316170, 32234424 and 1 more].
HSPB1 is affected by bis(2-chloroethyl) sulfide [PMID 19845377]; bis(2-ethylhexyl) phthalate [PMID 31163220]; bisphenol A [PMID 15215581, 15223131, 29275510, 32156529, 34186270, 37567409]; bisphenol F [PMID 34186270]; bucladesine [PMID 7541446]; bufalin [PMID 23091618]; butan-1-ol [PMID 29432896]; butyric acid [PMID 34581912]; cadmium dichloride [PMID 10379001, 18636176, 19010381, 33129824]; caffeine [PMID 31195006, 35688186]; cannabidiol [PMID 27714895, 30096889]; chelator [PMID 30911355]; chlorogenic acid [PMID 20706672]; chloropicrin [PMID 26352163]; cisplatin [PMID 18172885, 21151649, 27392435]; cobalt dichloride [PMID 19320972, 19376846]; copper(II) chloride [PMID 17211630]; copper(II) oxide [PMID 25470785]; copper(II) sulfate [PMID 19549813, 29705531]; cumene hydroperoxide [PMID 11295360]; deguelin [PMID 33512557]; diazinon [PMID 22964155]; dihydroxyacetone [PMID 32506039]; dimethylarsinous acid [PMID 23487506]; dioxygen [PMID 17914565].
HSPB1 is affected by disulfiram [PMID 24690739]; doxorubicin [PMID 17680992, 20363884]; endosulfan [PMID 16884889]; fulvestrant [PMID 11174852]; hydrogen peroxide [PMID 11295360, 34581912]; imatinib methanesulfonate [PMID 21935477]; imidacloprid [PMID 16884889]; isobutanol [PMID 29432896]; ivermectin [PMID 32959892]; lariciresinol [PMID 27417256]; lasalocid [PMID 37788135]; lead(II) chloride [PMID 24419708]; lipopolysaccharide [PMID 19675143]; lithocholic acid [PMID 21224350]; menadione [PMID 20044591]; methotrexate [PMID 19100307]; methylarsonous acid [PMID 20886546]; methylglyoxal; microcystin-LR [PMID 22000993, 27393157]; motexafin gadolinium [PMID 16357179]; naphthoquinone [PMID 23811387]; neodymium atom [PMID 20332019]; ochratoxin A [PMID 19051279, 19367635]; okadaic acid [PMID 19397276]; paracetamol [PMID 29067470].
HSPB1 is affected by paraquat [PMID 20883675, 21371552]; perfluorooctanoic acid [PMID 26879310]; phenethyl isothiocyanate; phorbol 13-acetate 12-myristate [PMID 7541446]; poly(ethylene imine) [PMID 28433809]; potassium dichromate [PMID 20332019]; potassium hydroxide [PMID 21469165]; puerarin [PMID 20706672]; pyrimidifen [PMID 33512557]; quercetin [PMID 15583868, 17639512, 19112469]; ribonucleotide; silicon dioxide [PMID 25895662]; sodium arsenite [PMID 1742734, 7541446, 8113214, 10379001, 12760830, 15899475 and 7 more]; sodium dodecyl sulfate [PMID 20332019, 21469165]; sunitinib [PMID 31533062]; tamoxifen [PMID 11174852]; tebufenpyrad [PMID 33512557]; tert-butyl hydroperoxide [PMID 11295360, 15336504]; thimerosal [PMID 16870260]; thiopental [PMID 18218830]; thiostrepton [PMID 22321511]; undecenoic acid [PMID 21469165]; valproic acid [PMID 21318169, 24896083, 27188386]; vorinostat [PMID 17330099, 17593366]; zearalenone [PMID 19051279].
HSPB1 is affected by zinc acetate [PMID 16357179].
HSPB1 is in a complex with AHR; CYCS; ESR1; G3BP1.